Equation: deacetoxyvindoline + 2-oxoglutarate + O2 = 4-O-deacetylvindoline + succinate + CO2
Left side:
- deacetoxyvindoline [deacetoxyvindolinium(1+)]: CHEBI:57965; formula C23H31N2O4, charge 1; SMILES CC[C@]12C=CC[NH+]3CC[C@@]4(c5ccc(OC)cc5N(C)[C@H]4[C@@](O)(C(=O)OC)C1)[C@@H]32
- 2-oxoglutarate [2-oxoglutarate(2−)]: CHEBI:16810; formula C5H4O5, charge -2; SMILES O=C([O-])CCC(=O)C(=O)[O-]
- O2 [dioxygen]: CHEBI:15379; formula O2, charge 0; SMILES O=O
Right side:
- 4-O-deacetylvindoline [17-O-deacetylvindolinium]: CHEBI:58461; formula C23H31N2O5, charge 1; SMILES CC[C@]12C=CC[NH+]3CC[C@@]4(c5ccc(OC)cc5N(C)[C@H]4[C@@](O)(C(=O)OC)[C@@H]1O)[C@@H]32
- succinate [succinate(2−)]: CHEBI:30031; formula C4H4O4, charge -2; SMILES O=C([O-])CCC(=O)[O-]
- CO2 [carbon dioxide]: CHEBI:16526; formula CO2, charge 0; SMILES O=C=O
Reaction SMILES (left to right): [H][C@@]12N(C)C3=C(C=CC(OC)=C3)[C@@]13CC[NH+]1CC=C[C@@](CC)(C[C@]2(O)C(=O)OC)[C@]13[H].O=C([O-])CCC(=O)C(=O)[O-].O=O>>[H][C@@]12N(C)C3=C(C=CC(OC)=C3)[C@@]13CC[NH+]1CC=C[C@@](CC)([C@@H](O)[C@]2(O)C(=O)OC)[C@]13[H].O=C([O-])CCC(=O)[O-].O=C=O
Status: approved, chemically balanced.

Enzymes curated in Swiss-Prot (1 proteins, 1 organisms):
- Catharanthus roseus (Madagascar periwinkle) (Vinca rosea): D4H (O04847; experimental; PMID:8449913, PMID:9290645)

Literature: PMID:24108213, PMID:9701591, PMID:8449913, PMID:16667836

Enzyme classification: EC 1.14.11.20, deacetoxyvindoline 4-hydroxylase
Gene Ontology function: GO:0050590 desacetoxyvindoline 4-hydroxylase activity
Cross-references: MetaCyc 1.14.11.20-RXN; KEGG R05857
Rhea entry RHEA:18973.
